Cyclic AMP-responsive element-binding protein 1 with phosphate (Cyclic AMP-responsive element-binding protein 1, CREB1, UniProt P16220)

Organism: Homo sapiens
Modifications: Phosphate on CREB1

Function:
This protein binds the cAMP response element (CRE), a sequence present in many viral and cellular promoters. CREB stimulates transcription on binding to the CRE. Transcription activation is enhanced by the TORC coactivators which act independently of Ser-133 phosphorylation. Implicated in synchronization of circadian rhythmicity

Reactions it takes part in:
Cyclic AMP-responsive element-binding protein 1 => Cyclic AMP-responsive element-binding protein 1 with phosphate; catalysed by cAMP-dependent protein kinase catalytic subunit beta